Pathway: AMP biosynthesis via de novo pathway
Organism: Methanosarcina barkeri (strain Fusaro / DSM 804)

Class: Purine metabolism

Sub-pathway: AMP from IMP
Step 1 of 2: Adenylosuccinate synthetase, gene purA (Mbar_A0403), UniProt Q46FF6, EC 6.3.4.4
  IMP + L-aspartate + GTP = N(6)-(1,2-dicarboxyethyl)-AMP + GDP + phosphate + 2 H(+) [RHEA:15753]
  Cofactors: Mg(2+)
  Location: Cytoplasm
  Evidence for the pathway: by sequence model
